IL33: innate immunity interactions
Curated in InnateDB. Organism: Homo sapiens.

- CMA1 cleaves IL33 (protein cleavage; CMA1 as enzyme, IL33 as enzyme target). protease assay, PMID 25313073
- CTSG cleaves IL33 (protein cleavage; IL33 as enzyme target, CTSG as enzyme). detection by mass spectrometry, PMID 22307629
- ELANE cleaves IL33 (protein cleavage; IL33 as enzyme target, ELANE as enzyme). detection by mass spectrometry, PMID 22307629
- GZMB cleaves IL33 (protein cleavage; GZMB as enzyme, IL33 as enzyme target). protease assay, PMID 25313073
- IL33 physically associates with CRMP1 (physical association). two hybrid, PMID 16169070
- IL33 physically associates with RELA promoter (physical association). chromatin immunoprecipitation assay, endothelial cell, umbilical vein endothelial cell line, PMID 22708120
- PRTN3 cleaves IL33 (protein cleavage; IL33 as enzyme target, PRTN3 as enzyme). protease assay, PMID 22307629